2-O-(3-carboxyl-4-iodosobenzyl)-beta-cyclodextrin
organism not stated, Comparative Toxicogenomics Database, MeSH C545481

Interactions in context:
- 2-O-(3-carboxyl-4-iodosobenzyl)-beta-cyclodextrin inhibits the reaction [cyclohexyl methylphosphonofluoridate results in decreased activity of ACHE protein] (PMID 19800384)
- 2-O-(3-carboxyl-4-iodosobenzyl)-beta-cyclodextrin inhibits the reaction [Sarin results in decreased activity of ACHE protein] (PMID 19800384)
- 2-O-(3-carboxyl-4-iodosobenzyl)-beta-cyclodextrin inhibits the reaction [tabun results in decreased activity of ACHE protein] (PMID 19800384)
